cyanate degradation

Organism: Escherichia coli K-12 MG1655
Source: EcoCyc 27.1

Identifier: CYANCAT-PWY
Synonyms: cyanate catabolism
Pathway class: Detoxification; Nitrogen Compounds Metabolism
Linked pathways: cyanate -> cyanate transporter
Evidence: experimental

Summary:
Cyanate can occur inside the cell as a result of nonenzymatic decomposition of carbamoyl phosphate, and in the environment due to dissociation of urea and photooxidation of cyanide. Although cyanate at high concentrations is toxic to E. coli, it can serve as a sole source of nitrogen due to the production of ammonia by cyanase [PMID 3034861]. The cyanate degradation pathway therefore serves the dual purpose of detoxification and nitrogen utilization [PMID 7768821]. 

Cyanase catalyzes the first step of the pathway, producing CO2 and the unstable compound carbamate. Carbamate spontaneously decomposes to CO2 and ammonia, thus producing a source of nitrogen for growth. The second enzyme of this pathway, carbonic anhydrase, is an essential component of the pathway. In the absence of carbonic anhydrase at atmospheric concentrations of CO2, non-enzymatic hydration of CO2 is not sufficient to prevent depletion of the intracellular bicarbonate pool due to rapid diffusion of CO2 [PMID 8444806].

Steps:
1. carbamate + 2 H+ => ammonium + CO2 (EC 4.2.1.104; RXN0-5222; spontaneous)
   enzyme: putative carbamate decarboxylase, encoded by rutD (b1009); evidence: author statement, PMID 33839153
   follows step 3
2. CO2 + H2O <=> hydrogen carbonate + H+ (EC 4.2.1.1; RXN0-5224)
   enzyme: carbonic anhydrase, encoded by cynT (b0339); cofactors: Zn2+; inhibited by cyanate, acetazolamide; kcat carbamate 67 /s, CO2 850 /s; evidence: experimental, PMID 1740425. Note: The subunit turnover number for CO2 was measured at 0°C, pH 8; for carbamate, at 0°C, pH 9.2, which are suboptimal conditions [PMID 1740425].
   enzyme: carbonic anhydrase, encoded by can (b0126); cofactors: Zn2+; activated by serotonin; inhibited by acetazolamide; Km CO2 12900 µM; kcat CO2 530000 /s; evidence: experimental, PMID 14563877, 11316870, 32486444, 32545297, 32576029. Note: The enzyme has no detectable activity at pH 7.5, but is active at pH 8.4 [PMID 11316870].
3. cyanate + hydrogen carbonate + H+ => carbamate + CO2 (EC 4.2.1.104; R524-RXN)
   enzyme: cyanase, encoded by cynS (b0340); inhibited by oxalate (competitive), nitrite (competitive), nitrate (competitive), chloride (competitive), acetate (competitive), cyanate (competitive), hydrogen carbonate (competitive), formate (competitive), bromide (competitive), azide (competitive); Km cyanate 400 µM, hydrogen carbonate 950 µM; evidence: experimental, PMID 3651424, 2822670, 8195141. Note: The enzyme was initially purified from E. coli B [PMID 6994799, 6336748, 3518792]. A number of kinetic and physical properties of the K-12 and B enzymes were compared and found to be identical [PMID 2822670].  Cyanase is inhibited by dianions such as oxalate and malonate [PMID 3651424].

Genes (4): rutD, cynT, can, cynS
